Regulon: PaaR regulon
Species: Thermus thermophilus HB27
Database: RegPrecise 3
Biological process: Phenylacetic acid degradation
Effector: Phenylacetyl-CoA
Regulator family: TetR
Regulator locus tag: TTC0609
Regulog: PaaR - Deinococcus-Thermus
Regulator type: Transcription factor
Regulation mode: repressor
Size: 13 genes in 2 operons
Method: comparative genomics reconstruction; positions are relative to the first gene's start codon

Regulated operons:
- livK-livH-livF-livM-paaI-paaK-paaY. Site: CGAACGGCCGTTAGTTTG at -61 (score 4.9). Genes: livK (TTC0597): Putative branched-chain amino acid ABC transporter, substrate-binding component; livH (TTC0598): Putative branched-chain amino acid ABC transporter, permease component; livF (TTC0599): Putative branched-chain amino acid ABC transporter, permease component 2; livM (TTC0600): Putative branched-chain amino acid ABC transporter, ATPase component; paaI (TTC0601): Phenylacetic acid degradation protein PaaI, thioesterase; paaK (TTC0602): Phenylacetate-coenzyme A ligase (EC 6.2.1.30); paaY (TTC0603): thioesterase superfamily protein.
- paaR-paaA-paaB-paaC-paaD-paaZ. Site: CTAACAAACGACCGTTAG at -20 (score 6.1). Genes: paaR (TTC0609): Transcriptional regulator of phenylacetic acid degradation, TetR family; paaA (TTC0608): Phenylacetate-CoA oxygenase, PaaA subunit; paaB (TTC0607): Phenylacetate-CoA oxygenase, PaaB subunit; paaC (TTC0606): Phenylacetate-CoA oxygenase, PaaC subunit; paaD (TTC0605): Phenylacetate-CoA oxygenase, PaaD subunit; paaZ (TTC0604): Aldehyde dehydrogenase (EC 1.2.1.3), PaaZ.
